Subunit: MOB1A
Organism: Homo sapiens

Complexes listed under this subunit:
MOB1A x2 [PDB; PDB:5twf]
STK3 x9, MOB1A x6 [PDB; PDB:5brm]
MOB1A x2, STK38L x2 [PDB, hu.MAP2; PDB:5xqz]
HT_SC_Cluster279: MAST4, DMPK, STK38, MOB2, MOB3C, MOB1B, MOB3B, MOB3A, MOB1A, STK38L [Compleat]
Mob1p/Dbf2p complex: MAST4, DMPK, ROCK1, STK38, MOB2, MOB3C, MOB1B, MOB3B, MOB3A, MOB1A [Compleat; PMID 9528782]